Drug group: Anti-inflammatory drug, salicylic acid derivatives
KEGG drug group DG01909

## Class
  Anti-inflammatory
  DG01504  Nonsteroidal anti-inflammatory drug (NSAID)

## Members
  Acetylsalicylic acid
  D00109  Aspirin (JP19/USP); Aspalon (JAN)  <JP>
  D05181  Aspirin aluminum (JP19)
  D07579  Aspirin calcium salt
  D07580  Aspirin DL-lysine (JAN)
  D07581  Aspirin magnesium salt
  D07582  Aspirin sodium
  D12595  Aspirin trelamine (USAN)
  D12596  Aspirin trelamine hydrochloride (USAN)
  D07421  Aloxiprin (INN)
  D00810  Choline salicylate (JAN/USAN/INN)
  D00566  Sodium salicylate (JP19/USP)  <JP>
  D01811  Salicylamide (JAN/USP/INN)
  D00428  Salsalate (USP/INN); Sasapyrine (JAN)
  D01466  Ethenzamide (JP19/INN)  <JP>
  D07290  Dipyrocetyl (INN)
  D07291  Benorilate (INN)
  D00130  Diflunisal (JAN/USP/INN)  <US>
  D07292  Guacetisal (INN)
  D03385  Carbaspirin calcium (USAN); Carbasalate calcium (INN)
  D07293  Imidazole salicylate (INN)
  D00448  Sulfasalazine (USP/INN); Salazosulfapyridine (JP19)  <JP/US>
  D00377  Mesalamine (USP); Mesalazine (JP19/INN)  <JP/US>
  Olsalazine
  D08295  Olsalazine (INN)
  D00727  Olsalazine sodium (USAN)  <US>
  Balsalazide
  D07488  Balsalazide (INN)
  D02715  Balsalazide disodium (USP)  <US>
  D08501  Trolamine salicylate (USP)
  D01087  Methyl salicylate (JP19/NF)  <JP>
  Thiosalicylic acid
  D08586  Thiosalicylic acid
  D00971  Sodium thiosalicylate
  D00827  Magnesium salicylate (USP)
  D01557  Glycol salicylate (JAN)
  D04145  Fendosal (USAN/INN)
  D04206  Flufenisal (USAN/INN)
  D05788  Salcolex (USAN)
  D05998  Talosalate (USAN/INN)
  D05791  Salicylate meglumine (USAN)
  D07824  Diethylamine salicylate
  D07991  Fosfosal (INN)
  D05789  Salethamide maleate (USAN)
  D05793  Salnacedin (USAN/INN)
  D07612  Sodium salamidacetate
